# ESCRT I complex
Organism: Saccharomyces cerevisiae S288C
Source: CYC2008 curated catalogue

Subunits:
1. MVB12
2. SRN2
3. STP22
4. VPS28

Method: Affinity Capture-Western
References: PMID 11511343